Obscurin (gene OBSCN, UniProt Q5VST9, HMDBP08785, locus 1q42.13); also called Obscurin-MLCK, Obscurin-RhoGEF, Obscurin-myosin light chain kinase

Organism: Homo sapiens
EC: 2.7.11.1
Location: Cytoplasm; Isoform 3:Cytoplasm; myofibril; myofibril; sarcomere; sarcomere; Z-disk; M-band
General function: Involved in Rho guanyl-nucleotide exchange factor activity
Specific function: Involved in myofibrillogenesis. Seems to be involved in assembly of myosin into sarcomeric A bands in striated muscle. Isoform 3 together with ANK1 isoform Mu17/Ank1.5 may provide a molecular link between the sarcoplasmic reticulum and myofibrils
Domains: Pkinase (PF00069), I-set (PF07679), IQ (PF00612), fn3 (PF00041), RhoGEF (PF00621)

Associated metabolites:
Magnesium; Phosphatidylinositol 3,4,5-trisphosphate

Gene Ontology:
Component: cell part; intracellular
Function: nucleoside-triphosphatase regulator activity; rho guanyl-nucleotide exchange factor activity; ras guanyl-nucleotide exchange factor activity; protein tyrosine kinase activity; small gtpase regulator activity; enzyme regulator activity; protein kinase activity; gtpase regulator activity; protein serine/threonine kinase activity; adenyl nucleotide binding; binding; catalytic activity; transferase activity; transferase activity, transferring phosphorus-containing groups; kinase activity; nucleoside binding; purine nucleoside binding; adenyl ribonucleotide binding; atp binding
Process: metabolic process; biological regulation; regulation of biological process; cellular metabolic process; regulation of cellular process; phosphorus metabolic process; phosphate metabolic process; protein amino acid phosphorylation; regulation of rho protein signal transduction; regulation of ras protein signal transduction; phosphorylation; regulation of small gtpase mediated signal transduction; regulation of signal transduction; regulation of cell communication

References:
PMID 16710414, PMID 16959974, PMID 19007248, PMID 17344846, PMID 10997877, PMID 11448995, PMID 16625316, PMID 11717165, PMID 11814696, PMID 12527750, PMID 16205939